Caption: Post-stroke rehabilitation requires a multidimensional assessment approach that integrates both qualitative and quantitative evaluations. Traditional qualitative scales assess aspects like body structure, sensory and cognitive functions, and quality of life but have limitations in sensitivity and objectivity. In contrast, quantitative methods offer more precise insights into motor and neural function recovery. Combining these tools enhances monitoring and personalization of therapy, supporting a more tailored and effective rehabilitation pathway
Paper: From Qualitative to Quantitative Functional Assessment in Stroke Rehabilitation with a Focus on Ultrasound Role. Rosita Rabbito, et al. Biomedicines. 2025 Nov;13(11). PMC12649935, F1
Pathway figure: Post-stroke rehabilitation requires a multidimensional assessment approach that integrates both qualitative and quantitative evaluations
